Pathway: biotin biosynthesis
Organism: Pseudescherichia vulneris (Escherichia vulneris)

Class: Cofactor biosynthesis

Member: Malonyl-[acyl-carrier protein] O-methyltransferase, gene bioC, UniProt O06898, EC 2.1.1.197
  malonyl-[ACP] + S-adenosyl-L-methionine = malonyl-[ACP] methyl ester + S-adenosyl-L-homocysteine [RHEA:17105]
  Function: Converts the free carboxyl group of a malonyl-thioester to its methyl ester by transfer of a methyl group from S-adenosyl-L-methionine (SAM). It allows to synthesize pimeloyl-ACP via the fatty acid synthetic pathway.
  Evidence for the pathway: by sequence model
Member: 8-amino-7-oxononanoate synthase, gene bioF, UniProt Q47829, EC 2.3.1.47
  6-carboxyhexanoyl-[ACP] + L-alanine + H(+) = (8S)-8-amino-7-oxononanoate + holo-[ACP] + CO2 [RHEA:42288]
  Cofactors: pyridoxal 5'-phosphate
  Function: Catalyzes the decarboxylative condensation of pimeloyl-[acyl-carrier protein] and L-alanine to produce 8-amino-7-oxononanoate (AON), [acyl-carrier protein], and carbon dioxide.
  Evidence for the pathway: by sequence model

Sub-pathway: 7,8-diaminononanoate from 8-amino-7-oxononanoate (SAM route)
Step 1 of 1: Adenosylmethionine-8-amino-7-oxononanoate aminotransferase, gene bioA, UniProt P53656, EC 2.6.1.62
  (8S)-8-amino-7-oxononanoate + S-adenosyl-L-methionine = S-adenosyl-4-methylsulfanyl-2-oxobutanoate + (7R,8S)-7,8-diammoniononanoate [RHEA:16861]
  Cofactors: pyridoxal 5'-phosphate
  Location: Cytoplasm
  Function: Catalyzes the transfer of the alpha-amino group from S-adenosyl-L-methionine (SAM) to 7-keto-8-aminopelargonic acid (KAPA) to form 7,8-diaminopelargonic acid (DAPA). It is the only aminotransferase known to utilize SAM as an amino donor.
  Evidence for the pathway: by sequence model

Sub-pathway: biotin from 7,8-diaminononanoate
Step 1 of 2: ATP-dependent dethiobiotin synthetase BioD, gene bioD, UniProt O06899, EC 6.3.3.3
  (7R,8S)-7,8-diammoniononanoate + CO2 + ATP = (4R,5S)-dethiobiotin + ADP + phosphate + 3 H(+) [RHEA:15805]
  Cofactors: Mg(2+)
  Location: Cytoplasm
  Function: Catalyzes a mechanistically unusual reaction, the ATP-dependent insertion of CO2 between the N7 and N8 nitrogen atoms of 7,8-diaminopelargonic acid (DAPA, also called 7,8-diammoniononanoate) to form a ureido ring.
  Evidence for the pathway: by sequence model
Step 2 of 2: Biotin synthase, gene bioB, UniProt Q47862, EC 2.8.1.6
  (4R,5S)-dethiobiotin + (sulfur carrier)-SH + 2 reduced [2Fe-2S]-[ferredoxin] + 2 S-adenosyl-L-methionine = (sulfur carrier)-H + biotin + 2 5'-deoxyadenosine + 2 L-methionine + 2 oxidized [2Fe-2S]-[ferredoxin] [RHEA:22060]
  Cofactors: [4Fe-4S] cluster, [2Fe-2S] cluster
  Evidence for the pathway: by sequence model
